Pathway: isopentenyl diphosphate biosynthesis via DXP pathway
Organism: Oceanobacillus iheyensis (strain DSM 14371 / CIP 107618 / JCM 11309 / KCTC 3954 / HTE831)

Class: Isoprenoid biosynthesis

Sub-pathway: isopentenyl diphosphate from 1-deoxy-D-xylulose 5-phosphate
Step 3 of 6: 4-diphosphocytidyl-2-C-methyl-D-erythritol kinase, gene ispE (OB0055), UniProt Q8EU37, EC 2.7.1.148
  4-CDP-2-C-methyl-D-erythritol + ATP = 4-CDP-2-C-methyl-D-erythritol 2-phosphate + ADP + H(+) [RHEA:18437]
  Evidence for the pathway: by sequence model
